MNXR116869: RXN-11344.c

Reaction: Und-PP-beta-D-GlcNAc-(1->4)-MurNAc-L-Ala-gamma-D-iGln-L-Lys-D-Ala + D-aspartate + ATP = Und-PP-[beta-D-GlcNAc-(1->4)]-MurNAc-L-Ala-gamma-D-iGln-(6-N-beta-D-Asp)-L-Lys-D-Ala + H(+) + ADP + phosphate
Mass and charge balanced.
EC numbers: 6.3.1.12 (D-aspartate ligase)

The same reaction in each source database:
- MetaCyc RXN-11344: Und-PP-beta-D-GlcNAc-(1->4)-MurNAc-L-Ala-gamma-D-iGln-L-Lys-D-Ala + D-aspartate + ATP => Und-PP-[beta-D-GlcNAc-(1->4)]-MurNAc-L-Ala-gamma-D-iGln-(6-N-beta-D-Asp)-L-Lys-D-Ala + ADP + phosphate + H+
- ModelSEED rxn21655 (RXN-11344.c): ATP + D-Aspartate + GlcNAc-(1->4)-MurNAc(oyl-L-Ala-gamma-D-iGln-L-Lys-D-Ala)-diphosphoundecaprenol = ADP + Phosphate + H+ + N-acetylmuramoyl-L-alanyl-D-isoglutaminyl-N-(beta-D-asparatyl)-L-lysyl-D-alanine-diphosphoundecaprenyl-N-acetylglucosamine
